Organism: Homo sapiens
Specific function: Transcription regulator that converts stress signals into a program of gene expression that empowers cells with resistance to the stress induced by a change in their microenvironment. Thereby participates in regulation of many process namely cell-cycle, apoptosis, autophagy and DNA repair responses (PubMed:16478804, PubMed:19650074, PubMed:16300740, PubMed:19723804, PubMed:11056169, PubMed:22858377, PubMed:11940591, PubMed:18690848, PubMed:22565310, PubMed:20181828, PubMed:30451898). Controls cell cycle progression and protects cells from genotoxic stress induced by doxorubicin through the complex formation with TP53 and EP300 that binds CDKN1A promoter leading to transcriptional induction of CDKN1A (PubMed:18690848). Protects pancreatic cancer cells from stress-induced cell death by binding the RELB promoter and activating its transcription, leading to IER3 transactivation (PubMed:22565310). Negatively regulates apoptosis through interaction with PTMA (PubMed:16478804). Inhibits autophagy-induced apoptosis in cardiac cells through FOXO3 interaction, inducing cytoplasmic translocation of FOXO3 thereby preventing the FOXO3 association with the pro-autophagic BNIP3 promoter (PubMed:20181828). Inhibits cell growth and facilitates programmed cell death by apoptosis after adriamycin-induced DNA damage through transactivation of TP53 (By similarity). Regulates methamphetamine-induced apoptosis and autophagy through DDIT3-mediated endoplasmic reticulum stress pathway (By similarity). Participates in DNA repair following gamma-irradiation by facilitating DNA access of the transcription machinery through interaction with MSL1 leading to inhibition of histone H4' Lys-16' acetylation (H4K16ac) (PubMed:19650074). Coactivator of PAX2 transcription factor activity, both by recruiting EP300 to increase PAX2 transcription factor activity and by binding PAXIP1 to suppress PAXIP1-induced inhibition on PAX2 (PubMed:11940591). Positively regulates cell cycle progression through interaction with COPS5 inducing cytoplasmic translocation of CDKN1B leading to the CDKN1B degradation (PubMed:16300740). Coordinates, through its interaction with EP300, the assiociation of MYOD1, EP300 and DDX5 to the MYOG promoter, leading to inhibition of cell-cycle progression and myogenic differentiation promotion (PubMed:19723804). Negatively regulates beta cell proliferation via inhibition of cell-cycle regulatory genes expression through the suppression of their promoter activities (By similarity). Also required for LHB expression and ovarian maturation (By similarity). Exacerbates CNS inflammation and demyelination upon cuprizone treatment (By similarity).
Domains: Phospho_p8 (PF10195)

Pathways:
Transcriptional misregulation in cancer (map05202)

Associated metabolites:
Cuprizone

Gene Ontology:
Biological process: negative regulation of autophagosome assembly; positive regulation of intrinsic apoptotic signaling pathway; negative regulation of sequence-specific DNA binding transcription factor activity; negative regulation of epithelial cell apoptotic process; intrinsic apoptotic signaling pathway in response to DNA damage by p53 class mediator; negative regulation of glycolysis; positive regulation of cell cycle; negative regulation of autophagy; negative regulation of fibroblast proliferation; negative regulation of cell cycle; positive regulation of neuron apoptotic process; negative regulation of epithelial cell proliferation; protein-containing complex assembly; negative regulation of cardiac muscle cell apoptotic process; regulation of autophagy; acute inflammatory response; skeletal muscle cell differentiation; regulation of response to endoplasmic reticulum stress; regulation of female gonad development; protein acetylation; positive regulation of protein modification process; positive regulation of proteasomal protein catabolic process; male gonad development; negative regulation of cell proliferation; positive regulation of oxidative phosphorylation; positive regulation of neuroinflammatory response; negative regulation of type B pancreatic cell proliferation; response to toxin; negative regulation of programmed necrotic cell death; negative regulation of apoptotic process
Cellular component: intercellular bridge; cytoplasm; protein-DNA complex; nucleus; nucleoplasm; perinuclear region of cytoplasm
Molecular function: transcription coactivator activity; chromatin binding; DNA binding; acetyltransferase activator activity

References:
PMID 14702039, PMID 15489334, PMID 10493829, PMID 10092851, PMID 10493524, PMID 16341674, PMID 11056169, PMID 11940591, PMID 16300740, PMID 16478804, PMID 19650074, PMID 19723804, PMID 20181828, PMID 22858377, PMID 22565310, PMID 28720707, PMID 30451898

Protein: Nuclear protein 1 (gene NUPR1, UniProt O60356, HMDBP12772); also called Candidate of metastasis 1, Protein p8